Reaction: hexadecanoate (MNXM108) + 1,2-Diacyl-sn-glycerol (1-hexadecanoyl,2-(11Z)-octadecenoyl, 16:0/18:1(11Z)) (MNXM145578) = TG(16:0/18:1(11Z)/16:0) (MNXM146314) + H2O (WATER)
Not balanced or not checked.

The same reaction in each source database:
- BiGG: H+ + Hexadecanoate (n-C16:0) + 1,2-Diacyl-sn-glycerol (1-hexadecanoyl,2-(11Z)-octadecenoyl, 16:0/18:1(11Z)) = H2O H2O + Triacylglycerol (16:0/18:1(11Z)/16:0)
- ModelSEED: H2O + Triacylglycerol (16:0/18:1(11Z)/16:0) = H+ + Palmitate + 1,2-Diacyl-sn-glycerol (1-hexadecanoyl,2-(11Z)-octadecenoyl, 16:0/18:1(11Z))

Names: Triacylglycerol acylhydrolase (16:0/18:1(11Z)/16:0); triacylglycerol acylhydrolase (16:0/18:1(11Z)/16:0); R_TAGAH16018111Z160

Source identifiers: BiGG TAGAH16018111Z160, ModelSEED rxn35093
MetaNetX MNXR104665
